Organism: Candida albicans SC5314
Source: YEASTRACT+
Targets: 313 genes: 3 with DNA binding evidence, 312 with expression evidence, 2 with both
Sign: positive means that the factor raises the gene's expression

ChIP (direct evidence; PMID 22952822). Strain SC5314. Condition: YPD + 0.1 mM DPTA NONOate. Genes negatively regulated (1):
YHB1

ChIP (direct evidence; PMID 30865631). Strain SN95. Condition: YP-K growth at 25.C. Genes bound (2):
MFALPHA, MTLA2

ChIP (direct evidence; PMID 30865631). Strain SN95. Condition: YPD-K growth at 25.C. Genes bound (2):
MFALPHA, MTLA2

Microarray analysis - WT vs TF Deletion (indirect evidence; PMID 17238235). Strain CNC43. Condition: Grown in YPD medium and harvested at OD 600nm = 0.8 (exponential phase condition). Transcription factor gene deletion. Genes positively regulated (11):
CR_02800C_A, GSL1, HYR1, MBF1, MNN23, PGA15, PGA45, PIR1, RHD3, RPS27A, SUA71

RT-PCR - wt vs TF mutant (indirect evidence; PMID 30865631). Strain SN152. Condition: YPD-K growth at 25.C. Genes positively regulated (1):
MTLA2

Microarray analysis - WT vs TF Deletion (indirect evidence; PMID 17238235). Strain CNC43. Condition: Grown in YPD medium and harvested at OD 600nm = 9 (stationary phase condition). Transcription factor gene deletion. Genes positively regulated (34):
AGM1, BGL22, BUD7, C1_03050W_A, C1_10120C_A, C1_14330W_A, C7_00240W_A, CAT8, CHS3, CWH41, GSL1, LEU3, MBF1, MRPL27, MRPL40, MRPL6, MSK1, PGA17, PGA37, PLB3, RPS27A, RRN3, SPT20, SSU72, SUI2,
SWI1, TAF4, TCC1, TYE7, YML6, ZCF14, ZCF20, ZCF29, ZCF4

Microarray analysis - WT vs TF Deletion (indirect evidence; PMID 17238235). Strain CNC43. Condition: Grown in YPD medium and harvested at OD 600nm = 0.8 (exponential phase condition). Transcription factor gene deletion. Genes negatively regulated (63):
ALS1, ALS2, ALS4, ANP1, C5_00030W_A, C5_05250C_A, C6_00550W_A, C6_01980C_A, CR_10830C_A, CTA24, ECM17, ECM33, EFB1, IHD1, MNN9, MRP17, MRPL8, PGA1, PGA13, PGA54, PGA6, RBR1, RPL10A, RPL11, RPL12,
RPL13, RPL15A, RPL17B, RPL18, RPL19A, RPL20B, RPL21A, RPL23A, RPL25, RPL30, RPL32, RPL38, RPL43A, RPL5, RPL8B, RPS10, RPS13, RPS15, RPS19A, RPS20, RPS22A, RPS24, RPS25B, RPS26A, RPS27,
RPS28B, RPS30, RPS4A, RPS6A, RPS7A, SRB1, SSN6, SUN41, TLO16, TLO9, TOS1, YST1, ZUO1

Microarray analysis - WT vs TF Deletion (indirect evidence; PMID 17238235). Strain CNC43. Condition: Grown in YPD medium and harvested at OD 600nm = 9 (stationary phase condition). Transcription factor gene deletion. Genes negatively regulated (74):
ANP1, ASC1, BGL2, C1_05720W_A, C3_01820W_A, C5_05020C_A, CHT3, ECM17, EFB1, FGR41, GLC3, KRE6, MNN9, MNT1, MRP7, PGA14, PGA38, PGA4, PGA54, PMT1, PRS, RBR1, RHO1, RPL10A, RPL11,
RPL12, RPL15A, RPL16A, RPL18, RPL19A, RPL20B, RPL21A, RPL23A, RPL25, RPL3, RPL30, RPL32, RPL37B, RPL38, RPL43A, RPL5, RPL6, RPL82, RPL8B, RPL9B, RPP0, RPP1A, RPP1B, RPP2A, RPP2B,
RPS1, RPS12, RPS13, RPS15, RPS16A, RPS17B, RPS18, RPS20, RPS21, RPS22A, RPS24, RPS30, RPS4A, RPS6A, RPS7A, SAP1, SAP9, SCW11, SIM1, SUN41, TOS1, UBI3, UTP21, YST1

Microarray analysis - WT vs TF Deletion (indirect evidence; PMID 22952822). Strain SN152. Condition: Cells were grown in YPD medium with uridine at 30°C, diluted to an OD600 of 0.1, grown to an OD600 of 0.8, and treated with 0.1 mM DPTA NONOate for 15 minutes. Transcription factor gene deletion. Genes negatively regulated (75):
AAT1, ADE13, ADH5, AMO1, ASR2, C1_00310W_A, TSC13, C1_01360C_A, C1_02500W_A, MNN43, C1_03470C_A, C1_04280C_A, C1_11320C_A, CIS312, C2_02130C_A, BNA31, C2_06800C_A, C2_09290W_A, C2_09930W_A, C2_10070W_A, C3_03150W_A, C3_05860C_A, C4_02620C_A, C4_04190C_A, C4_06430C_A,
C5_02310C_A, C6_01490C_A, C6_02550W_A, C6_03880W_A, C7_01010W_A, C7_03050W_A, C7_03860W_A, CFL5, CR_04020C_A, CR_08300C_A, CR_09010C_A, CR_10040W_A, CSP37, DPP3, DUR1,2, ENA21, FBA1, GAL10, GAL7, GCV2, GDH3, GLT1, HAK1, HPD1, IFE2,
INO1, ITR1, LAP3, MET14, MET15, NUP, PDC11, PGA19, PGK1, PHO84, PHO87, PLB1, RIB5, SHM2, SNZ1, SOU1, SPR1, STP1, SUL2, SUT1, VPS70, VTC3, WBP1, YHB1, YNK1

Microarray analysis - WT vs TF Deletion (indirect evidence; PMID 22952822). Strain SN152. Condition: Cells were grown in YPD medium with uridine at 30°C, diluted to an OD600 of 0.1, grown to an OD600 of 0.8, and treated with 0.1 mM DPTA NONOate for 15 minutes. Transcription factor gene deletion. Genes positively regulated (92):
ARF1, BUL1, C1_00970W_A, C1_01220C_A, C1_02950W_A, C1_03270W_A, C1_03840W_A, C1_03870C_A, C1_03910C_A, C1_04440W_A, C1_04960C_A, C1_05160C_A, C1_05790W_A, C1_07100C_A, C1_09240C_A, C1_09520C_A, C1_11010C_A, C1_11850W_A, C1_12470W_A, C2_00560W_A, C2_01340W_A, C2_01630W_A, C2_01750C_A, C2_05350C_A, C2_05770W_A,
C2_07020C_A, C2_08420W_A, C2_08520C_A, C2_08900W_A, C3_02080W_A, MSL5, C3_03430C_A, C3_04190W_A, C3_04870W_A, C4_02190C_A, C4_03310C_A, C4_04380C_A, C4_05440C_A, C4_06630C_A, C4_07150W_A, C5_01070C_A, C5_03710C_A, C5_03770C_A, C5_04540C_A, C6_00980C_A, C6_01300W_A, C6_02210W_A, C6_03280W_A, C6_03320W_A, C6_03740W_A,
C6_03910C_A, C7_01740C_A, CR_00910W_A, CR_01130W_A, BIO4, CR_02780W_A, CR_04970C_A, CR_05460W_A, CR_06570C_A, SLP3, DDR48, DLH1, EAP1, ECM39, ECM4, FAV2, FET34, FTR1, GIT4, GPX1, GSG1, HEM3, HST2, HXT5, LIP3,
LIP5, MDR1, MSO1, NAT4, NIF3, PGA10, PGA45, RAD2, RBT4, RBT5, RIM13, RME1, RRD1, SOD3, TEF4, UBC15, ZRT2

Regulon: CWT1 regulon
Systematic name: CR_05530C_A
Product: Cwt1p
